GSTT4 (Homo sapiens): relations recorded in Comparative Toxicogenomics Database

GSTT4 is affected by benzo[a]pyrene [PMID 27901495]; paracetamol [PMID 26690555]; silicon dioxide [PMID 23806026]; valproic acid [PMID 29154799].